Pathway: AMP biosynthesis via de novo pathway
Organism: Nitrosospira multiformis (strain ATCC 25196 / NCIMB 11849 / C 71)

Class: Purine metabolism

Sub-pathway: AMP from IMP
Step 1 of 2: Adenylosuccinate synthetase, gene purA (Nmul_A0441), UniProt Q2YBX2, EC 6.3.4.4
  IMP + L-aspartate + GTP = N(6)-(1,2-dicarboxyethyl)-AMP + GDP + phosphate + 2 H(+) [RHEA:15753]
  Cofactors: Mg(2+)
  Location: Cytoplasm
  Function: Plays an important role in the de novo pathway of purine nucleotide biosynthesis. Catalyzes the first committed step in the biosynthesis of AMP from IMP.
  Evidence for the pathway: by sequence model
